Organism: Homo sapiens

Regulation collected from pathway and interaction resources:
DLG1 (MAGUK scaffold protein DLG1) acts on [this gene product] [HPRD, PDZBase, SPIKE; PMID 11274188, 17145710]
NHERF2 (Na(+)/H(+) exchange regulatory cofactor NHE-RF2) acts on [this gene product] [HPRD, LMPID, PDZBase, SPIKE; PMID 11786550, 17145710]
DLG2 (MAGUK scaffold protein DLG2) acts on [this gene product] [HPRD, PDZBase, SPIKE; PMID 11274188]
DLG4 (MAGUK scaffold protein DLG4) acts on [this gene product] [HPRD, PDZBase; PMID 11274188]
PRKCA (Protein kinase C alpha type) acts on [this gene product] [HPRD, PhosphoPoint, PhosphoSite, iPTMnet; PMID 1827443]
AR (Androgen receptor) regulates transcription of [this gene product] [HTRIdb; PMID 20610535]
Transcription factors without a cited paper, each regulates transcription of [this gene product]: ESR1 [HOCOMOCO, JASPAR, KEGG, PAZAR, DoRothEA confidence A]
Phosphorylation at Thr1094 by PRKCA [KEA; PMID 1827443]
Phosphorylation at Thr1139 by PRKCA [HPRD, KEA, PhosphoSite; PMID 1827443]

Intercellular roles and location: cell surface, intracellular, plasma membrane, receptor, transmembrane, transporter

Target: ATP2B2
Identifier: Q01814
Protein name: Plasma membrane calcium-transporting ATPase 2